Relations of Homo sapiens FAHD2CP in Comparative Toxicogenomics Database, through Pathway Commons

FAHD2CP is affected by N,N-diethyl-m-toluamide [PMID 28991164]; acrylamide [PMID 32763439]; benzo[a]pyrene [PMID 27901495]; fipronil [PMID 28991164]; valproic acid [PMID 24935251].